MNXR154936: Benzoate transport in via proton symport 2H

Reaction: 2 PMF [side 1] + benzoate [side 1] = 2 PMF [side 2] + benzoate [side 2]
Mass and charge balanced. Transport between compartments.
Compounds:
- PMF (MNXM01; mnx:PMF), H, charge 1, SMILES [H+]
- benzoate (MNXM217; chebi:16150), C7H5O2, charge -1, SMILES O=C([O-])C1=CC=CC=C1

The same reaction in each source database:
- BiGG BZt2_pp (Benzoate transport in via proton symport 2H): 2 H+ [cytosol] + Benzoate [cytosol] = 2 H+ [periplasm] + Benzoate [periplasm]
